Ortholog: neurocan core protein
KEGG ortholog K06794
Symbol: NCAN, CSPG3

## Functional classification
KEGG Orthology (KO) > Brite Hierarchies > Protein families: signaling and cellular processes > Proteoglycans
KEGG Orthology (KO) > Brite Hierarchies > Protein families: signaling and cellular processes > Glycosaminoglycan binding proteins
KEGG Orthology (KO) > Brite Hierarchies > Protein families: signaling and cellular processes > Lectins
Proteoglycans > Extracellular matrix (ECM) proteoglycans > Aggrecan / versican family
Glycosaminoglycan binding proteins > Hyaluronan > Extracellular matrix or blood plasma proteins
Lectins > C-Type lectins > Group 1: Proteoglycan core proteins

## Genes in model organisms
Homo sapiens (human): NCAN
Mus musculus (house mouse): Ncan
Rattus norvegicus (rat): Ncan
Danio rerio (zebrafish): vcanb, ncana, ncanb

## References
Rauch U et al. Structure and chromosomal localization of the mouse neurocan gene. Genomics 28:405-10 (1995) PMID:7490074
Bekku Y and Oohashi T. Neurocan contributes to the molecular heterogeneity of the perinodal ECM. Arch Histol Cytol 73:95-102 (2010) PMID:21566336
